pitavastatin
Mus musculus, Comparative Toxicogenomics Database, MeSH C108475

Pitavastatin results in decreased phosphorylation of protein:
- Foxo1 (PMID 33034787)

Pitavastatin results in decreased expression of protein:
- Irf4 (PMID 33034787)

Pitavastatin results in increased expression of protein:
- Mstn (PMID 33034787)

Interactions in context:
- pitavastatin inhibits the reaction [8-((4-chlorophenyl)thio)cyclic-3',5'-AMP results in increased expression of ABCA1 protein] (PMID 16415093)
- ABCG2 protein affects the transport of pitavastatin (PMID 15955871)
- pitavastatin inhibits the reaction [LEP gene mutant form results in increased expression of CCL2 mRNA] (PMID 18323514)
- pitavastatin inhibits the reaction [Lipopolysaccharides results in increased expression of CCL2 mRNA] (PMID 18323514)
- pitavastatin inhibits the reaction [Lipopolysaccharides results in increased expression of IFNB1 mRNA] (PMID 18323514)
- pitavastatin inhibits the reaction [Palmitic Acid results in increased expression of IFNB1 mRNA] (PMID 18323514)
- pitavastatin inhibits the reaction [Poly I-C results in increased expression of IFNB1 mRNA] (PMID 18323514)
- pitavastatin inhibits the reaction [LEP gene mutant form results in increased expression of IL6 mRNA] (PMID 18323514)
- pitavastatin inhibits the reaction [Lipopolysaccharides results in increased expression of IL6 mRNA] (PMID 18323514)
- pitavastatin inhibits the reaction [Lipopolysaccharides results in increased secretion of IL6 protein] (PMID 18323514)
- pitavastatin inhibits the reaction [Palmitic Acid results in increased expression of IL6 mRNA] (PMID 18323514)
- pitavastatin inhibits the reaction [Poly I-C results in increased expression of IL6 mRNA] (PMID 18323514)
- pitavastatin inhibits the reaction [Lipopolysaccharides results in increased phosphorylation of IRF3 protein] (PMID 18323514)
- pitavastatin inhibits the reaction [Palmitic Acid results in increased phosphorylation of IRF3 protein] (PMID 18323514)
- pitavastatin inhibits the reaction [LEP gene mutant form results in increased expression of TNF mRNA] (PMID 18323514)
- pitavastatin inhibits the reaction [Lipopolysaccharides results in increased expression of NOS2 mRNA] (PMID 18323514)
- pitavastatin inhibits the reaction [Palmitic Acid results in increased expression of NOS2 mRNA] (PMID 18323514)
- pitavastatin inhibits the reaction [Poly I-C results in increased expression of NOS2 mRNA] (PMID 18323514)
- NR1H2 gene mutant form inhibits the reaction [pitavastatin inhibits the reaction [8-((4-chlorophenyl)thio)cyclic-3',5'-AMP results in increased export of Cholesterol]] (PMID 16415093)
- NR1H2 gene mutant form inhibits the reaction [pitavastatin results in decreased export of Cholesterol] (PMID 16415093)
- NR1H3 gene mutant form inhibits the reaction [pitavastatin inhibits the reaction [8-((4-chlorophenyl)thio)cyclic-3',5'-AMP results in increased export of Cholesterol]] (PMID 16415093)
- NR1H3 gene mutant form inhibits the reaction [pitavastatin results in decreased export of Cholesterol] (PMID 16415093)
- SLCO1A4 protein affects the transport of pitavastatin (PMID 19833843)
- pitavastatin inhibits the reaction [Lipopolysaccharides results in increased phosphorylation of STAT1 protein] (PMID 18323514)
- pitavastatin inhibits the reaction [Lipopolysaccharides results in increased expression of TNF mRNA] (PMID 18323514)

Effects on cell and tissue processes:
- pitavastatin results in increased negative regulation of lipid transport, in Macrophages, Cell Line (PMID 16415093)
- [pitavastatin results in increased negative regulation of lipid transport] which results in decreased export of Cholesterol, in Macrophages, Cell Line (PMID 16415093)
- 8-((4-chlorophenyl)thio)cyclic-3',5'-AMP promotes the reaction [pitavastatin results in increased negative regulation of sterol biosynthetic process], in Macrophages, Cell Line (PMID 16415093)
- 8-((4-chlorophenyl)thio)cyclic-3',5'-AMP promotes the reaction [pitavastatin results in increased negative regulation of sterol biosynthetic process], in Macrophages, Peritoneal, Cells, Cultured (PMID 16415093)
- pitavastatin results in increased negative regulation of sterol biosynthetic process, in Macrophages, Cell Line (PMID 16415093)
- pitavastatin results in increased negative regulation of sterol biosynthetic process, in Macrophages, Peritoneal, Cells, Cultured (PMID 16415093)
- 22-hydroxycholesterol inhibits the reaction [pitavastatin inhibits the reaction [8-((4-chlorophenyl)thio)cyclic-3',5'-AMP results in increased positive regulation of lipid transport]], in Macrophages, Cell Line (PMID 16415093)
- Mevalonic Acid inhibits the reaction [pitavastatin inhibits the reaction [8-((4-chlorophenyl)thio)cyclic-3',5'-AMP results in increased positive regulation of lipid transport]], in Macrophages, Cell Line (PMID 16415093)
- pitavastatin inhibits the reaction [8-((4-chlorophenyl)thio)cyclic-3',5'-AMP results in increased positive regulation of lipid transport], in Macrophages, Cell Line (PMID 16415093)
- pitavastatin inhibits the reaction [8-((4-chlorophenyl)thio)cyclic-3',5'-AMP results in increased positive regulation of lipid transport], in Macrophages, Peritoneal, Cells, Cultured (PMID 16415093)
- pitavastatin inhibits the reaction [[8-((4-chlorophenyl)thio)cyclic-3',5'-AMP results in increased positive regulation of lipid transport] which results in increased export of Cholesterol], in Macrophages, Cell Line (PMID 16415093)
- pitavastatin inhibits the reaction [[8-((4-chlorophenyl)thio)cyclic-3',5'-AMP results in increased positive regulation of lipid transport] which results in increased export of Cholesterol], in Macrophages, Peritoneal, Cells, Cultured (PMID 16415093)
- pitavastatin inhibits the reaction [[8-((4-chlorophenyl)thio)cyclic-3',5'-AMP results in increased positive regulation of lipid transport] which results in increased export of Phospholipids], in Macrophages, Cell Line (PMID 16415093)
